PPCS (Homo sapiens): relations recorded in HumanCyc
Pathway Commons derived these pairs by rule from the database's reactions. Any PMIDs belong to those reactions, and may not test the pair.

PPCS catalyses a step that follows the step catalysed by CNDP2 [PMID 11923312, 12473676, 12906824, 19346245]; CTH [PMID 10212249, 10727430, 11923312, 12906824, 15189131, 19261609]; CTPS1 [PMID 11923312, 16179339]; CTPS2 [PMID 10899599, 11923312, 16179339]; NME1 [PMID 9924799, 11923312]; NME2 [PMID 9924799, 11923312]; NME2P1 [PMID 11923312]; NME3 [PMID 11923312]; NME4 [PMID 9098850, 11923312]; NME5 [PMID 11923312]; NME6 [PMID 11923312]; NME7 [PMID 11923312]; PCYOX1 [PMID 11923312]; SLC1A4 [PMID 11923312, 14530974].
PPCS catalyses a step that precedes the step catalysed by AK1 [PMID 11923312]; AK2 [PMID 5484814, 6182143, 11923312, 12906824]; AK3 [PMID 11923312]; AK4 [PMID 11923312]; AK5 [PMID 9434148, 10215863, 11923312]; AK7 [PMID 11923312]; AK8 [PMID 11923312]; AMPD1 [PMID 1400401, 1429593, 2345176, 9857047, 11923312, 12906824]; AMPD2 [PMID 1400401, 1429593, 2345176, 7646062, 9857047, 11923312 and 2 more]; AMPD3 [PMID 1400401, 1429593, 2345176, 9857047, 11923312, 12906824]; CMPK1 [PMID 11912132, 11923312]; CMPK2 [PMID 11923312]; NT5C1A [PMID 8967393, 11133996, 11923312]; NT5C1B [PMID 11690631, 11923312, 12750059, 12906824]; NT5C2 [PMID 11133996, 11923312]; NT5C3A [PMID 11923312]; NT5E [PMID 11923312].
PPCS controls consumption of CTP(4-) [PMID 11923312].
PPCS controls production of cytidine 5'-monophosphate(2-) [PMID 11923312].